Reaction: UDP (MNXM1102128) + Keratan sulfate II biosynthesis, precursor 4 (MNXM12015) = UDP-alpha-D-galactose (MNXM1104754) + Keratan sulfate II biosynthesis, precursor 3 (MNXM12013)
Not balanced or not checked.
Compounds:
- UDP (MNXM1102128; chebi:58223), C9H11N2O12P2, charge -3, SMILES O=C1C=CN([C@@H]2O[C@H](COP(=O)([O-])OP(=O)([O-])[O-])[C@@H](O)[C@H]2O)C(=O)N1
- Keratan sulfate II biosynthesis, precursor 4 (MNXM12015; biggM:ksii_core4_pre4)
- UDP-alpha-D-galactose (MNXM1104754; chebi:66914), C15H22N2O17P2, charge -2, SMILES O=C1C=CN([C@@H]2O[C@H](COP(=O)([O-])OP(=O)([O-])O[C@H]3O[C@H](CO)[C@H](O)[C@H](O)[C@H]3O)[C@@H](O)[C@H]2O)C(=O)N1
- Keratan sulfate II biosynthesis, precursor 3 (MNXM12013; biggM:ksii_core4_pre3)

The same reaction in each source database:
- BiGG: H+ + Keratan sulfate II biosynthesis, precursor 4 + UDP C9H11N2O12P2 = UDPgalactose + Keratan sulfate II biosynthesis, precursor 3

Names: Beta-N-acetylglucosaminylglycopeptide beta-1,4-galactosyltransferase, Golgi

Source identifiers: BiGG G14T19g
MetaNetX MNXR99811
